Relations of Homo sapiens WDR33 in Comparative Toxicogenomics Database, through Pathway Commons
Pathway Commons computed the links between genes from records about chemicals. Many just mean that two genes share a chemical or a treatment in the cited papers.

WDR33 has its expression controlled by NOG [PMID 27188386].
WDR33 is affected by (-)-demecolcine [PMID 23649840]; 2,3,7,8-tetrachlorodibenzodioxine [PMID 29704546]; 2-methylcholine [PMID 21179406]; 4,4'-sulfonyldiphenol [PMID 31601247]; 5-aza-2'-deoxycytidine [PMID 23300844]; CH-223191 [PMID 29704546]; Vincristine [PMID 23649840]; aflatoxin B1 [PMID 27153756]; atrazine [PMID 22378314]; benzo[a]pyrene [PMID 27901495, 30157460]; bisphenol A [PMID 26063408, 29275510]; butanal [PMID 26079696]; caffeine [PMID 35688186]; cisplatin [PMID 23300844]; copper(II) sulfate [PMID 19549813]; dorsomorphin [PMID 27188386]; doxorubicin [PMID 29803840]; ethyl methanesulfonate [PMID 23649840]; formaldehyde [PMID 23649840]; hydrogen peroxide [PMID 18951874, 20044591]; ivermectin [PMID 32959892]; methyl methanesulfonate [PMID 23649840]; methylmercury chloride [PMID 28001369]; nickel atom [PMID 25583101]; ochratoxin A [PMID 22124623].
WDR33 is affected by paracetamol [PMID 26690555]; pentanal [PMID 26079696]; phenylmercury acetate [PMID 26272509, 27188386]; poly(ethylene glycol) [PMID 24888373]; quercitrin [PMID 25193878]; ribonucleotide; silicon dioxide [PMID 25351596, 25895662]; sodium arsenite [PMID 28589171, 29301061]; trichostatin A [PMID 24935251]; ursodeoxycholic acid [PMID 18422935]; valproic acid [PMID 21427059, 23179753, 24383497, 24935251, 27188386, 29154799].